Regulator: CSTF complex
Type: complex
Organism: Homo sapiens
Identifier: SIGNOR-C441
Members: CSTF2, CSTF1, CSTF3

Targets:
1. CSTF complex (complex) up-regulates mRNA_polyadenylation (phenotype) (indirect). PMID 10669729